Proposed IGF-1 signaling pathway in renal carcinogenesis induced by uninephrectomy
Renal Carcinogenesis After Uninephrectomy. Yi Sui, et al. Transl Oncol. 2009 Dec 1;2(4):258-263. PMC2781077, F6

Proposed IGF-1 signaling pathway in renal carcinogenesis induced by uninephrectomy. Down-regulation of IGFBP-3 in IGF-1 signaling pathway contrasting with up-regulation of Akt/PKB and PKCζ expression may enhance cell proliferation, malignant transformation, cancer growth, and invasion.

Candidate Homo sapiens genes, from OCR of the figure and alias matching: IGFBP3, PIK3CA, PIK3CB, PIK3CD, PIK3CG, PIK3R3, PIK3R4, PIK3R5, PIK3R6, PIK3R1, PIK3R2, AKT1, AKT2, AKT3, PRRT2, PRKCA, PRKCB, PRKCD, PRKCE, PRKCG, PRKCH, PRKCI, PRKCQ, PRKCZ, PRKD3
